 (BioModels MODEL2408040001): Calcium-Dependent Antibiotics Biosynthesis
Organism: an unnamed organism
22 reactions and 23 genes.

- O2 + Hexanoyl-CoA (n-C6:0CoA) -> Hydrogen peroxide + trans-Hex-2-enoyl-CoA in the cytoplasm. acyl-CoA dehydrogenase (hexanoyl-CoA), encoded by SCO3247.
- NADPH + H+ + O2 + trans-Hex-2-enoyl-CoA -> NADP+ + H2O + trans-2,3-epoxyhexanoyl-CoA in the cytoplasm. hexenoyl-CoA monooxygenase, encoded by SCO3245.
- L-Asparagine + 3 L-Aspartate + 11 ATP + Glycine + trans-2,3-epoxyhexanoyl-CoA + L-4-Hydroxyphenylglycine + L-3-methylglutamic acid + L-Serine + L-Threonine + 2 L-Tryptophan -> CoA + 11 H+ + 11 AMP + 11 Diphosphate + calcium-dependent antibiotics intermediate 1 in the cytoplasm. calcium-dependent antibiotics non-ribosomal peptide synthetase, encoded by SCO3230 and SCO3231 and SCO3232.
- O2 + 2-Oxoglutarate + calcium-dependent antibiotics intermediate 1 -> CO2 + Succinate + calcium-dependent antibiotics intermediate 2 in the cytoplasm. asparagine oxygenase (calcium-dependent antibiotics), encoded by SCO3236.
- ATP + calcium-dependent antibiotics intermediate 2 -> H+ + ADP + calcium-dependent antibiotics 2b in the cytoplasm. 3-hydroxyasparagine phosphotransferase (calcium-dependent antibiotics), encoded by SCO3234.
- O2 + 3-(4-Hydroxyphenyl)pyruvate -> CO2 + 4-Hydroxymandelate in the cytoplasm. 4-hydroxymandelate synthase (EC 1.13.11.46), encoded by SCO3229.
- O2 + 4-Hydroxymandelate -> Hydrogen peroxide + 4-Hydroxyphenylglyoxylate in the cytoplasm. 4-hydroxymandelate oxidase, encoded by SCO3228.
- L-Glutamate + 4-Hydroxyphenylglyoxylate <-> 2-Oxoglutarate + L-4-Hydroxyphenylglycine in the cytoplasm. 4-hydroxyphenylglycine aminotransferase, encoded by SCO3227.
- Menaquinone 9 + 4-Hydroxymandelate -> Menaquinol 9 + 4-Hydroxyphenylglyoxylate in the cytoplasm. 4-hydroxymandelate oxidase, encoded by SCO3228.
- L-Glutamate + 5-Methyltetrahydrofolate -> H+ + L-3-methylglutamic acid + 5,6,7,8-Tetrahydrofolate in the cytoplasm. glutamate-3-methyltransferase, encoded by SCO3215.
- Malonyl-CoA + acyl carrier protein (specific to CDA) <-> CoA + Malonyl-[acyl-carrier protein] (specific to CDA) in the cytoplasm. Malonyl-CoA-ACP transacylase (calcium-dependent antibiotics ACP) (EC 2.3.1.39), encoded by SCO2387 and SCO3249.
- H+ + Acetyl-CoA + Malonyl-[acyl-carrier protein] (specific to CDA) -> CoA + CO2 + Acetoacetyl-ACP (specific to CDA) in the cytoplasm. beta-ketoacyl-ACP synthase (2) (calcium-dependent antibiotics ACP), encoded by SCO3246 and SCO3249.
- NADPH + H+ + Acetoacetyl-ACP (specific to CDA) <-> NADP+ + (3R)-3-Hydroxyacyl-[acyl-carrier protein] in the cytoplasm. 3-oxoacyl-[acyl-carrier-protein] reductase (n-C4:0) (EC 1.1.1.100), encoded by SCO1815 or SCO1345 or SCO1346 or SCO4501 or SCO1831 or SCO4681 or SCO0330.
- (3R)-3-Hydroxyacyl-[acyl-carrier protein] -> H2O + But-2-enoyl-[acyl-carrier protein] in the cytoplasm. 3-hydroxyacyl-[acyl-carrier-protein] dehydratase (n-C4:0) (EC 4.2.1.58), no gene assigned.
- H+ + NADH + But-2-enoyl-[acyl-carrier protein] -> NAD+ + Butyryl-ACP (n-C4:0ACP) in the cytoplasm. enoyl-[acyl-carrier-protein] reductase (NADH) (n-C4:0) (EC 1.3.1.9), encoded by SCO1814.
- H+ + Malonyl-[acyl-carrier protein] (specific to CDA) + Butyryl-ACP (n-C4:0ACP) -> CO2 + acyl carrier protein (specific to CDA) + 3-Oxohexanoyl-[acyl-carrier protein] in the cytoplasm. 3-oxoacyl-[acyl-carrier-protein] synthase (n-C6:0) (EC 2.3.1.41), encoded by SCO3248.
- NADPH + H+ + 3-Oxohexanoyl-[acyl-carrier protein] <-> NADP+ + (R)-3-Hydroxyhexanoyl-[acyl-carrier protein] in the cytoplasm. 3-oxoacyl-[acyl-carrier-protein] reductase (n-C6:0) (EC 1.1.1.100), encoded by SCO1815 or SCO1345 or SCO1346 or SCO4501 or SCO1831 or SCO4681 or SCO0330.
- (R)-3-Hydroxyhexanoyl-[acyl-carrier protein] -> H2O + trans-Hex-2-enoyl-[acyl-carrier protein] in the cytoplasm. 3-hydroxyacyl-[acyl-carrier-protein] dehydratase (n-C6:0) (EC 4.2.1.58), no gene assigned.
- H+ + NADH + trans-Hex-2-enoyl-[acyl-carrier protein] -> NAD+ + Hexanoyl-ACP (n-C6:0ACP) in the cytoplasm. enoyl-[acyl-carrier-protein] reductase (NADH) (n-C6:0) (EC 1.3.1.9), encoded by SCO1814.
- H2O + Hexanoyl-ACP (n-C6:0ACP) -> H+ + acyl carrier protein (specific to CDA) + Hexanoate (n-C6:0) in the cytoplasm. fatty-acyl-ACP hydrolase (EC 3.1.2.14), no gene assigned.
- NADPH + H+ + trans-Hex-2-enoyl-[acyl-carrier protein] -> NADP+ + Hexanoyl-ACP (n-C6:0ACP) in the cytoplasm. enoyl-[acyl-carrier-protein] reductase (NADPH) (n-C6:0) (EC 1.3.1.10), encoded by SCO1814.
- NADPH + H+ + But-2-enoyl-[acyl-carrier protein] -> NADP+ + Butyryl-ACP (n-C4:0ACP) in the cytoplasm. enoyl-[acyl-carrier-protein] reductase (NADPH) (n-C4:0) (EC 1.3.1.10), encoded by SCO1814.